Causal activity model. Organism: Saccharomyces cerevisiae S288C.

1. telomeric repeat-containing RNA binding, enabled by NPL3 [direct assay: PMID 32026548]

2. double-stranded telomeric DNA binding, enabled by NPL3 [direct assay: PMID 32026548]

Gene products: NPL3

Model: NPL3 binds telomeric DNA and TERRA